One subsystem of OptFlux repository model iMH805_775, a genome-scale metabolic model of Saccharomyces cerevisiae: 26 reactions.

1. acetyl-CoA transport, nuclear
   Acetyl-CoA [cytoplasm] <=> Acetyl-CoA [nucleus]

2. 2-oxoglutarate nuclear transport via proton symport
   2-Oxoglutarate [cytoplasm] + H+ [cytoplasm] <=> 2-Oxoglutarate [nucleus] + H+ [nucleus]

3. AMP transport via diffusion (cytosol to nucleus)
   AMP [nucleus] <=> AMP [cytoplasm]

4. N-carbomoyl-L-aspartate transport, diffusion
   N-Carbamoyl-L-aspartate [nucleus] <=> N-Carbamoyl-L-aspartate [cytoplasm]

5. carbamoyl phosphate nuclear transport via diffusion
   Carbamoyl phosphate [cytoplasm] <=> Carbamoyl phosphate [nucleus]

6. CDP nuclear transport
   CDP [cytoplasm] <=> CDP [nucleus]

7. CO2 nuclear transport via diffusion
   CO2 [nucleus] <=> CO2 [cytoplasm]

8. coenzyme A transport, nuclear
   CoA [cytoplasm] <=> CoA [nucleus]

9. DADP nuclear transport
   dADP [cytoplasm] <=> dADP [nucleus]

10. dCDP nuclear transport
   dCDP [cytoplasm] <=> dCDP [nucleus]

11. dGDP nuclear transport
   dGDP [cytoplasm] <=> dGDP [nucleus]

12. dUMP nuclear transport
   dUMP [cytoplasm] <=> dUMP [nucleus]

13. GDP nuclear transport
   GDP [cytoplasm] <=> GDP [nucleus]

14. glutamine nuclear transport via proton symport
   L-Glutamine [cytoplasm] + H+ [cytoplasm] <=> L-Glutamine [nucleus] + H+ [nucleus]

15. glutamate nuclear transport via proton symport
   L-Glutamate [cytoplasm] + H+ [cytoplasm] <=> L-Glutamate [nucleus] + H+ [nucleus]

16. hydrogen peroxide nuclear transport
   Hydrogen peroxide [cytoplasm] <=> Hydrogen peroxide [nucleus]

17. H2O transport, nuclear
   H2O [nucleus] <=> H2O [cytoplasm]

18. bicarbonate nuclear transport via diffusion
   Bicarbonate [cytoplasm] <=> Bicarbonate [nucleus]

19. 1D-myo-Inositol 1,4,5-trisphosphate nuclear transport via diffusion
   1D-myo-Inositol 1,4,5-trisphosphate [cytoplasm] <=> 1D-myo-Inositol 1,4,5-trisphosphate [nucleus]

20. inositol hexakisphosphate nuclear transport (diffusion)
   myo-Inositol hexakisphosphate [cytoplasm] <=> myo-Inositol hexakisphosphate [nucleus]

21. NAD transport, nuclear through pores
   NAD+ [nucleus] <=> NAD+ [cytoplasm]

22. ammonia nuclear transport
   Ammonium [cytoplasm] <=> Ammonium [nucleus]

23. phosphate nuclear transport via proton symport
   H+ [cytoplasm] + Phosphate [cytoplasm] <=> H+ [nucleus] + Phosphate [nucleus]

24. UMP nuclear transport
   UMP [cytoplasm] <=> UMP [nucleus]

25. aspartate nuclear transport via proton symport
   L-Aspartate [cytoplasm] + H+ [cytoplasm] <=> L-Aspartate [nucleus] + H+ [nucleus]

26. L-aspartate nuclear transport via diffusion
   L-Aspartate [nucleus] <=> L-Aspartate [cytoplasm]

Subsystem: Transport, Nuclear